Limonene and pinene degradation in Homo sapiens
Subsystem of Recon3D flux-consistent model, a genome-scale metabolic model of Homo sapiens, version 3.01. It holds 3 reactions and 2 genes.

- Oxygen + H+ + NADPH + Limonene => H2O + NADP+ + (-)-Trans-Carveol in the cytosol. Cytochrome P450 2C9 (EC 1.14.14.1), encoded by CYP2C9 or CYP2C19. PMID 11950794, 11996015. assumed to take place on outer membrane NJ
- Oxygen + H+ + NADPH + Limonene => H2O + NADP+ + Perillyl Alcohol in the cytosol. Cytochrome P450 2C9 (EC 1.14.14.1), encoded by CYP2C9 or CYP2C19. PMID 11950794, 11996015. assumed to take place on outer membrane NJ
- Oxygen + H+ + NADPH + (+)-Alpha-Pinene => H2O + NADP+ + Alpha-Pinene Oxide in the cytosol. Cytochrome P450 2C9 (EC 1.14.14.1), encoded by CYP2C9 or CYP2C19. PMID 11950794, 11996015. assumed to take place on outer membrane NJ